Organism: Actinobacillus succinogenes (strain ATCC 55618 / DSM 22257 / CCUG 43843 / 130Z)

Sub-pathway: N-acetyl-alpha-D-glucosamine 1-phosphate from alpha-D-glucosamine 6-phosphate (route II)
Step 2 of 2: Bifunctional protein GlmU, gene glmU (Asuc_0547), UniProt A6VLS5, EC 2.7.7.23, 2.3.1.157
  alpha-D-glucosamine 1-phosphate + acetyl-CoA = N-acetyl-alpha-D-glucosamine 1-phosphate + CoA + H(+) [RHEA:13725]
  N-acetyl-alpha-D-glucosamine 1-phosphate + UTP + H(+) = UDP-N-acetyl-alpha-D-glucosamine + diphosphate [RHEA:13509]
  Cofactors: Mg(2+)
  Location: Cytoplasm
  Function: Catalyzes the last two sequential reactions in the de novo biosynthetic pathway for UDP-N-acetylglucosamine (UDP-GlcNAc). The C-terminal domain catalyzes the transfer of acetyl group from acetyl coenzyme A to glucosamine-1-phosphate (GlcN-1-P) to produce N-acetylglucosamine-1-phosphate (GlcNAc-1-P), which is converted into UDP-GlcNAc by the transfer of uridine 5-monophosphate (from uridine 5-triphosphate), a reaction catalyzed by the N-terminal domain.
  Evidence for the pathway: by sequence model

Sub-pathway: UDP-N-acetyl-alpha-D-glucosamine from N-acetyl-alpha-D-glucosamine 1-phosphate
Step 1 of 1: Bifunctional protein GlmU, gene glmU (Asuc_0547), UniProt A6VLS5, EC 2.7.7.23, 2.3.1.157
  alpha-D-glucosamine 1-phosphate + acetyl-CoA = N-acetyl-alpha-D-glucosamine 1-phosphate + CoA + H(+) [RHEA:13725]
  N-acetyl-alpha-D-glucosamine 1-phosphate + UTP + H(+) = UDP-N-acetyl-alpha-D-glucosamine + diphosphate [RHEA:13509]
  Cofactors: Mg(2+)
  Location: Cytoplasm
  Function: Catalyzes the last two sequential reactions in the de novo biosynthetic pathway for UDP-N-acetylglucosamine (UDP-GlcNAc). The C-terminal domain catalyzes the transfer of acetyl group from acetyl coenzyme A to glucosamine-1-phosphate (GlcN-1-P) to produce N-acetylglucosamine-1-phosphate (GlcNAc-1-P), which is converted into UDP-GlcNAc by the transfer of uridine 5-monophosphate (from uridine 5-triphosphate), a reaction catalyzed by the N-terminal domain.
  Evidence for the pathway: by sequence model

Pathway: UDP-N-acetyl-alpha-D-glucosamine biosynthesis (nucleotide-sugar biosynthesis) in Actinobacillus succinogenes (strain ATCC 55618 / DSM 22257 / CCUG 43843 / 130Z).
